ATCAY (ataxia, cerebellar, Cayman type)
Signalling relations curated in SPIKE. Organism: Homo sapiens.

Interacts with: STUB1 [PMID 16275660]